Drug: Etamiphylline (INN)
KEGG drug D07378

Properties
- Formula: C13H21N5O2
- Exact mass: 279.1695
- Mol weight: 279.34

Efficacy
- Bronchodilator

Interactions
- Drug interaction

Class
- Respiratory system agent
- DG01616  Xanthine derivative
- DG01609  Xanthine-type bronchodilator

Classification
- Anatomical Therapeutic Chemical (ATC) classification > R RESPIRATORY SYSTEM > R03 DRUGS FOR OBSTRUCTIVE AIRWAY DISEASES > R03D OTHER SYSTEMIC DRUGS FOR OBSTRUCTIVE AIRWAY DISEASES > R03DA Xanthines > R03DA06 Etamiphylline
- Drug groups > Respiratory system agent > DG01616  Xanthine derivative > DG01609  Xanthine-type bronchodilator > DG01063  Etamiphylline

Comment
- Xanthine derivative
- ATC code: R03DA06
- Chemical structure group: DG01063

Cross-references
- CAS: 314-35-2
- PubChem: 51091714
- LigandBox: D07378
- NIKKAJI: J5.503D
